Type: complex
Organism: Homo sapiens

Curated causal relations that act on it:
IL17A (Interleukin-17A) up-regulates the activity of [this complex] by binding.
  Evidence (PMID 32024054; Homo sapiens, myofibroblast): Importantly, IL-17 was involved in increased collagen production in cardiac fibroblasts in response to HG, with both subunits of the IL-17RA and IL-17RC heterodimer complex being important to mediating this response.

IL17RA (Interleukin-17 receptor A) is a component of [this complex].
  Evidence (PMID 32024054; Homo sapiens, myofibroblast): Importantly, IL-17 was involved in increased collagen production in cardiac fibroblasts in response to HG, with both subunits of the IL-17RA and IL-17RC heterodimer complex being important to mediating this response.

IL17RC (Interleukin-17 receptor C) is a component of [this complex].
  Evidence (PMID 32024054; Homo sapiens, myofibroblast): Importantly, IL-17 was involved in increased collagen production in cardiac fibroblasts in response to HG, with both subunits of the IL-17RA and IL-17RC heterodimer complex being important to mediating this response.

Regulated entity: IL17R complex
Identifier: SIGNOR-C260
Members: IL17RC, IL17RA